RHEA:69951: 3-dehydro-6alpha-hydroxyteasterone + reduced [NADPH--hemoprotein reductase] + O2 = 3-dehydroteasterone + oxidized [NADPH--hemoprotein reductase] + 2 H2O + H(+)

Left side:
- 3-dehydro-6alpha-hydroxyteasterone [3-dehydro-6α-hydroxyteasterone]: CHEBI:188496; formula C28H48O4, charge 0; SMILES CC(C)[C@H](C)[C@@H](O)[C@H](O)[C@@H](C)[C@H]1CC[C@H]2[C@@H]3C[C@H](O)[C@H]4CC(=O)CC[C@]4(C)[C@H]3CC[C@]12C
- reduced [NADPH--hemoprotein reductase]: GENERIC:11964; reactive part FMNH2 (CHEBI:57618)
- O2 [dioxygen]: CHEBI:15379; formula O2, charge 0; SMILES O=O
Right side:
- 3-dehydroteasterone: CHEBI:20000; formula C28H46O4, charge 0; SMILES CC(C)[C@H](C)[C@@H](O)[C@H](O)[C@@H](C)[C@H]1CC[C@H]2[C@@H]3CC(=O)[C@H]4CC(=O)CC[C@]4(C)[C@H]3CC[C@]12C
- oxidized [NADPH--hemoprotein reductase]: GENERIC:11965; reactive part FMN (CHEBI:58210)
- H(+) [hydron]: CHEBI:15378; formula H, charge 1; SMILES [H+]
- 2 x H2O [water]: CHEBI:15377; formula H2O, charge 0; SMILES O
Reaction SMILES (left to right): [H][C@@]12C[C@H](O)[C@@]3([H])CC(=O)CC[C@]3(C)[C@@]1([H])CC[C@@]1(C)[C@@]2([H])CC[C@]1([H])[C@H](C)[C@@H](O)[C@H](O)[C@@H](C)C(C)C.CC1=C(C)C=C2C(=C1)NC1=C(NC(=O)NC1=O)N2C[C@H](O)[C@H](O)[C@H](O)COP(=O)([O-])[O-].O=O>>[H][C@@]12CC(=O)[C@@]3([H])CC(=O)CC[C@]3(C)[C@@]1([H])CC[C@@]1(C)[C@@]2([H])CC[C@]1([H])[C@H](C)[C@@H](O)[C@H](O)[C@@H](C)C(C)C.CC1=C(C)C=C2C(=C1)/N=C1/C(=O)[N-]C(=O)N=C1N2C[C@H](O)[C@H](O)[C@H](O)COP(=O)([O-])[O-].[H]O[H].[H]O[H].[H+]
Status: approved, chemically balanced.
Cross-references: MetaCyc RXN-16173
Comment: RHEA:69951 part of RHEA:70039

Enzymes curated in Swiss-Prot (4 proteins, 3 organisms):
- Arabidopsis thaliana (Mouse-ear cress): CYP85A2, Cytochrome P450 85A2 (Q940V4; physiological direction left-to-right; experimental; PMID:11402205); CYP85A1, Cytochrome P450 85A1 (Q9FMA5; physiological direction left-to-right; experimental; PMID:11402205)
- Brachypodium distachyon (Purple false brome) (Trachynia distachya): CYP85A1, Cytochrome P450 85A1 (I1GQE7; physiological direction left-to-right; experimental; PMID:32146811)
- Oryza sativa subsp. japonica (Rice): CYP85A1, Cytochrome P450 85A1 (Q8GSQ1; physiological direction left-to-right; experimental; PMID:12427982, PMID:12445121)

Literature: PMID:12529536, PMID:11402205
